# Potassium/sodium hyperpolarization-activated cyclic nucleotide-gated channel 4 (gene HCN4, UniProt Q9Y3Q4, HMDBP08131, locus 15q24.1)

Organism: Homo sapiens
Location: Membrane; Multi-pass membrane protein
General function: Involved in ion channel activity
Specific function: Hyperpolarization-activated ion channel with very slow activation and inactivation exhibiting weak selectivity for potassium over sodium ions. May contribute to the native pacemaker currents in heart (If) and in neurons (Ih). Activated by cAMP. May mediate responses to sour stimuli
Domains: cNMP_binding (PF00027), Ion_trans (PF00520), Ion_trans_N (PF08412)

## Associated metabolites
Cyclic AMP; Sodium

## Pathways
Acebutolol Action Pathway (SMP00296); Alprenolol Action Pathway (SMP00297); Amiodarone Action Pathway (SMP00665); Amlodipine Action Pathway (SMP00376); Arbutamine Action Pathway (SMP00664); Atenolol Action Pathway (SMP00298); Betaxolol Action Pathway (SMP00299); Bevantolol Action Pathway (SMP00668); Bisoprolol Action Pathway (SMP00300); Bopindolol Action Pathway (SMP00657); Bupranolol Action Pathway (SMP00670); Carteolol Action Pathway (SMP00658); Carvedilol Action Pathway (SMP00367); Diltiazem Action Pathway (SMP00359); Disopyramide Action Pathway (SMP00325); Dobutamine Action Pathway (SMP00662); Epinephrine Action Pathway (SMP00661); Esmolol Action Pathway (SMP00301); Felodipine Action Pathway (SMP00377); Flecainide Action Pathway (SMP00331); Fosphenytoin (Antiarrhythmic) Action Pathway (SMP00326); Ibutilide Action Pathway (SMP00332); Isoprenaline Action Pathway (SMP00663); Isradipine Action Pathway (SMP00378); Labetalol Action Pathway (SMP00368); Levobunolol Action Pathway (SMP00666); Lidocaine (Antiarrhythmic) Action Pathway (SMP00328); Metipranolol Action Pathway (SMP00667); Metoprolol Action Pathway (SMP00302); Mexiletine Action Pathway (SMP00329); Muscle/Heart Contraction (SMP00588); Nadolol Action Pathway (SMP00303); Nebivolol Action Pathway (SMP00366); Nifedipine Action Pathway (SMP00379); Nimodipine Action Pathway (SMP00380); Nisoldipine Action Pathway (SMP00381); Nitrendipine Action Pathway (SMP00382); Oxprenolol Action Pathway (SMP00304); Penbutolol Action Pathway (SMP00305); Phenytoin (Antiarrhythmic) Action Pathway (SMP00327); Pindolol Action Pathway (SMP00306); Practolol Action Pathway (SMP00669); Procainamide (Antiarrhythmic) Action Pathway (SMP00324); Propranolol Action Pathway (SMP00307); Quinidine Action Pathway (SMP00323); Sotalol Action Pathway (SMP00660); Timolol Action Pathway (SMP00659); Tocainide Action Pathway (SMP00330); Verapamil Action Pathway (SMP00375)

## Gene Ontology
Component: cell part; membrane
Function: voltage-gated potassium channel activity; potassium channel activity; cation channel activity; ion channel activity; ion transmembrane transporter activity; substrate-specific transmembrane transporter activity; transmembrane transporter activity; transporter activity
Process: potassium ion transport; monovalent inorganic cation transport; transmembrane transport; cation transport; ion transport; transport; establishment of localization

## References
PMID 10228147, PMID 10430953, PMID 19165230, PMID 15123648, PMID 16407510